S-adenosyl-L-methionine:sterigmatocystin 8-O-methyltransferase
KEGG reaction R03111

[Equation]
S-Adenosyl-L-methionine + Sterigmatocystin <=> S-Adenosyl-L-homocysteine + O-Methylsterigmatocystin

[Compounds]
  S-Adenosyl-L-methionine (C00019, C15H22N6O5S)
  S-Adenosyl-L-homocysteine (C00021, C14H20N6O5S)
  Sterigmatocystin (C00961, C18H12O6)
  O-Methylsterigmatocystin (C03686, C19H14O6)

[Substrate-product pairs]
  S-Adenosyl-L-methionine / S-Adenosyl-L-homocysteine (RC00003)
  Sterigmatocystin / O-Methylsterigmatocystin (RC00392)

[Pathways]
  Aflatoxin biosynthesis (map00254)
  Metabolic pathways (map01100)
  Biosynthesis of secondary metabolites (map01110)

[Modules]
  Aflatoxin biosynthesis, malonyl-CoA => aflatoxin B1 (M00937)

[Enzymes]
  sterigmatocystin 8-O-methyltransferase (EC 2.1.1.110)

[Orthologs]
  sterigmatocystin 8-O-methyltransferase (OMTA, K17650)

[Cross-references]
  RHEA: 15564
